SUPT4H1 (Homo sapiens): relations recorded in Comparative Toxicogenomics Database
Pathway Commons computed the links between genes from records about chemicals. Many just mean that two genes share a chemical or a treatment in the cited papers.

SUPT4H1 has its state changed by AQP7 [PMID 11972053, 32406909]; AQP9 [PMID 11972053, 19341753, 32406909]; AS3MT [PMID 28537708, 32406909]; CTSL [PMID 23968587, 32406909]; GSTO1 [PMID 16930657, 32406909]; PNP [PMID 12928150, 19248796, 32406909]; SLCO1B1 [PMID 16479312, 32406909].
SUPT4H1 is affected by 2,3,7,8-tetrachlorodibenzodioxine [PMID 11007951, 34747641]; 2-naphthylamine [PMID 18247414]; 5-aza-2'-deoxycytidine [PMID 23300844]; Copper [PMID 24690739]; Lactic Acid [PMID 30851411]; Nicotine [PMID 18247414]; Vitamin E [PMID 19244175]; all-trans-retinoic acid [PMID 33167477]; arsenite(3-) [PMID 32406909]; benzo[a]pyrene [PMID 18247414, 22228805]; cisplatin [PMID 23300844]; copper(II) oxide [PMID 22077320]; cycloheximide [PMID 11007951]; disulfiram [PMID 24690739].
SUPT4H1 is in a complex with G3BP1.